A KEGG ortholog group

[Functional classification]
  KEGG Orthology (KO) > Brite Hierarchies > Protein families: metabolism > Peptidases and inhibitors
  Enzymes > 3. Hydrolases > 3.5  Acting on carbon-nitrogen bonds, other than peptide bonds > 3.5.1  In linear amides > 3.5.1.124  this ortholog
  Peptidases and inhibitors > Cysteine peptidases > Family C56: PfpI endopeptidase family

The ortholog described above: protein deglycase
KEGG ortholog K03152
Symbol: thiJ
EC: 3.5.1.124

[Genes in model organisms]
  Arabidopsis thaliana (thale cress): DJ1B, DJ1A
  Escherichia coli K-12 MG1655: yajL

[Cross-references]
  COG: COG0693
  GO: 0036524

[References]
  Mueller EG et al. Identification of a gene involved in the generation of 4-thiouridine in tRNA. Nucleic Acids Res 26:2606-10 (1998) PMID:9592144
  Kthiri F et al. Protein aggregation in a mutant deficient in yajL, the bacterial homolog of the Parkinsonism-associated protein DJ-1. J Biol Chem 285:10328-36 (2010) doi:10.1074/jbc.M109.077529
